AminoAcids AsnAspMetabolism in Plasmodium falciparum
Subsystem of Plata2010_P_falciparum_iTH366 (BioModels MODEL1007060000), a genome-scale metabolic model of Plasmodium falciparum. It holds 7 reactions and 8 genes.

- L Aspartate + ATP_C10H12N5O13P3 + L Glutamine + H2O_H2O → AMP_C10H12N5O7P + L Asparagine + L Glutamate + H_H + Diphosphate_HO7P2 in the cytosol. Asparagine synthase (glutamine-hydrolysing) (EC 6.3.5.4), encoded by PFC0395w.
- L Asparagine + ATP_C10H12N5O13P3 + tRNA Asn → AMP_C10H12N5O7P + L Asparaginyl tRNA Asn + Diphosphate_HO7P2 in the cytosol. Asparagine-tRNA_ligase (EC 6.1.1.22), encoded by (PFB0525w) or (PFE0475w) or (PFE0715w).
- 2 Oxoglutarate + L Aspartate ⇌ L Glutamate + Oxaloacetate_C4H2O5 in the cytosol. aspartate_transaminase (EC 2.6.1.1), encoded by PFB0200c.
- L Aspartate + ATP_C10H12N5O13P3 + tRNA Asp R → AMP_C10H12N5O7P + L Aspartyl tRNA Asp + Diphosphate_HO7P2 in the cytosol. Aspartate-tRNA_ligase (EC 6.1.1.12), encoded by (PFA0145c) or (PFE0715w).
- 2 Oxoglutarate + L Aspartate ⇌ L Glutamate + Oxaloacetate_C4H2O5 in the mitochondria. aspartate_transaminase (EC 2.6.1.1), encoded by PFB0200c.
- L Aspartate + GTP_C10H12N5O14P3 + IMP_C10H11N4O8P → N6 1 2 Dicarboxyethyl AMP + GDP_C10H12N5O11P2 + 2 H_H + Phosphate_HO4P in the cytosol. Adenylosuccinate_synthase (EC 6.3.4.4), encoded by PF13_0287.
- L Aspartate + Carbamoyl phosphate → N Carbamoyl L aspartate + H_H + Phosphate_HO4P in the cytosol. aspartate_carbamoyltransferase (EC 2.1.3.2), encoded by MAL13P1_221.